mTOR signalling pathway
Rheb and mammalian target of rapamycin in mitochondrial homoeostasis. Marlous J. Groenewoud, et al. Open Biol. 2013 Dec;3(12):130185. PMC3877845, F1

mTOR signalling pathway. Overview of major upstream regulatory signals of mTORC1 and major downstream effectors of mTORC1. Insulin and growth factors stimulate mTORC1 activity by binding growth factor receptors and stimulating downstream signalling. Activation leads to PIP3 generation by PI3K. PIP3 recruits PDK1, which in turn activates PKB. PKB represses the GAP activity of the TSC1/2 complex towards Rheb, which leads to GTP-loaded active Rheb and subsequent activation of mTORC1. Growth factors can simultaneously activate MAPK signalling, which stimulates mTORC1 activity via the inactivation of the TSC1/2 complex and the direct phosphorylation of Raptor. Finally, growth factors stimulate mTORC2 activity in a PI3K-dependent manner, but by an unknown mechanism. Amino acids also stimulate mTORC1 activity by activating the Rag GTPases. This activation recruits mTORC1 to the lysosomes where it is in close proximity to Rheb. Negative regulation of mTORC1 activity occurs when cells are deprived of oxygen or nutrients. Reduced availability of oxygen stabilizes HIF1α and thereby activates the REDD1/2 proteins that stimulate the TSC1/2 complex. Nutrient depletion stimulates the TSC1/2 complex via the activation of AMPK via either LKB1 activation or an increase in AMP levels. In addition, AMPK directly inhibits mTORC1 activity via the phosphorylation of Raptor. Upon activation, mTORC1 regulates a subset of downstream effects such as protein synthesis via S6K and 4EBP, autophagy via Ulk1 phosphorylation and energy homoeostasis via PGC-1α and YY1.

Text mining of the figure suggests these Homo sapiens genes: GRB2, MLST8, MTOR, RICTOR, TSC2, HIF1A, RHEB, YY1
